Pathway figure: TTMP and acetoin pathway construction in Saccharomyces cerevisiae
Paper: Increasing Yield of 2,3,5,6-Tetramethylpyrazine in Baijiu Through Saccharomyces cerevisiae Metabolic Engineering. Dan-Yao Cui, et al. Front Microbiol. 2020;11:596306. PMC7726194, F1

Caption: TTMP and acetoin pathway construction in Saccharomyces cerevisiae. The green arrows indicate the enhanced pathways. The red cross mark indicates the disrupted pathways. ALS, α-acetolactate synthase, encoded by ILV2; PDC, pyruvate decarboxylase, encoded by PDC1, PDC5, and PDC6; ALD, acetaldehyde dehydrogenase, encoded by ALD6; ADH, alcohol dehydrogenase, encoded by ADH1, ADH3, and ADH5; BDH, 2,3-butanediol dehydrogenase, encoded by BDH1.
